TSR2 (SGD:S000004427)
GO-CAM causal activity model. Organism: Saccharomyces cerevisiae S288C.

Annotated activities:
- TSR2 acts in maturation of SSU-rRNA from tricistronic rRNA transcript (SSU-rRNA, 5.8S rRNA, LSU-rRNA) [mutant phenotype: PMID 12837249]
Other statements:
- TSR2 (located in cytoplasm) [high throughput direct assay: PMID 14562095]
- TSR2 (located in nucleus) [high throughput direct assay: PMID 14562095]